MBNL1 protein (gene MBNL1, UniProt A5PJM0, BMDBP01766)

Organism: Bos taurus
Type: enzyme
General function: Involved in nucleic acid binding

Associated metabolites:
trans-Aconitic acid; Zinc